Curated chemical-gene interactions, Comparative Toxicogenomics Database
Organism: Rattus norvegicus

Interactions in context:
- the compound inhibits the reaction [Indomethacin results in increased expression of CTNNB1 protein] (PMID 16818512)
- the compound inhibits the reaction [Indomethacin results in increased activity of NOS2 protein] (PMID 16818512)
- the compound inhibits the reaction [Indomethacin results in increased activity of PTGS2 protein] (PMID 16818512)

Compound: 1-(4-chlorobenzoyl)-5-methoxy-2-1H-indole-3-acetic acid 3-(nitrooxymethyl)phenyl ester (MeSH C420084)
